Receptor: Tas2r118
Organism: Mus musculus

Ligands in cell-cell communication lists:
- Agt (Angiotensinogen): listed by NicheNet v1; predicted
- Apln (Apelin): listed by NicheNet v1; predicted
- Ccl19 (C-C motif chemokine 19): listed by NicheNet v1; predicted
- Ccl20 (C-C motif chemokine 20): listed by NicheNet v1; predicted
- Ccl21a (C-C motif chemokine 21a): listed by NicheNet v1; predicted
- Ccl25 (C-C motif chemokine 25): listed by NicheNet v1; predicted
- Ccl28 (C-C motif chemokine 28): listed by NicheNet v1; predicted
- Ccl5 (C-C motif chemokine 5): listed by NicheNet v1; predicted
- Cort (Cortistatin): listed by NicheNet v1; predicted
- Cxcl1 (Growth-regulated alpha protein): listed by NicheNet v1; predicted
- Cxcl10 (C-X-C motif chemokine 10): listed by NicheNet v1; predicted
- Cxcl11 (C-X-C motif chemokine 11): listed by NicheNet v1; predicted
- Cxcl12 (Stromal cell-derived factor 1): listed by NicheNet v1; predicted
- Cxcl13 (C-X-C motif chemokine 13): listed by NicheNet v1; predicted
- Cxcl16 (C-X-C motif chemokine 16): listed by NicheNet v1; predicted
- Cxcl2 (C-X-C motif chemokine 2): listed by NicheNet v1; predicted
- Cxcl5 (C-X-C motif chemokine 5): listed by NicheNet v1; predicted
- Cxcl9 (C-X-C motif chemokine 9): listed by NicheNet v1; predicted
- Gal (Galanin peptides): listed by NicheNet v1; predicted
- Gm13306: listed by NicheNet v1; predicted
- Hc: listed by NicheNet v1; predicted
- Insl5 (Insulin-like peptide INSL5): listed by NicheNet v1; predicted
- Npy (Pro-neuropeptide Y): listed by NicheNet v1; predicted
- Pdyn (Proenkephalin-B): listed by NicheNet v1; predicted
- Penk (Proenkephalin-A): listed by NicheNet v1; predicted
- Pf4 (Platelet factor 4): listed by NicheNet v1; predicted
- Pmch (Pro-MCH): listed by NicheNet v1; predicted
- Pnoc (Prepronociceptin): listed by NicheNet v1; predicted
- Pomc (Pro-opiomelanocortin): listed by NicheNet v1; predicted
- Ppbp: listed by NicheNet v1; predicted
- Ppy (Pancreatic polypeptide prohormone): listed by NicheNet v1; predicted
- Pyy (Peptide YY): listed by NicheNet v1; predicted
- Rln3 (Relaxin-3): listed by NicheNet v1; predicted
- Saa1 (Serum amyloid A-1 protein): listed by NicheNet v1; predicted
- Sst (Somatostatin): listed by NicheNet v1; predicted